Levobupivacaine
Rattus norvegicus, Comparative Toxicogenomics Database, MeSH D000077554

Levobupivacaine results in decreased activity of protein:
- Slc25a29 (PMID 35135371)

Interactions in context:
- Emulsions inhibits the reaction [Levobupivacaine results in decreased activity of SLC25A29 protein] (PMID 35135371)
